Rv0238 regulon
Mycobacterium tuberculosis H37Rv, Abasy Atlas

Regulator gene: transcriptional regulator

Repressed targets (5):
- etfB, electron transfer flavoprotein subunit beta: weak evidence
- Rv3030, S-adenosylmethionine-dependent methyltransferase: weak evidence
- fabG, short-chain type dehydrogenase/reductase: weak evidence
- fadA2, acetyl-CoA acetyltransferase FadA: weak evidence
- fadE24, acyl-CoA dehydrogenase FadE24: weak evidence

Targets with no stated sign (1):
- pflA, pyruvate formate lyase activating protein PflA: weak evidence
